4-DMA L-abrine (cpd23367) in ModelSEED biochemistry

formula C17H22N2O2, charge 0, mass 288.0; SMILES C[NH2+][C@@H](Cc1c[nH]c2cccc(CC=C(C)C)c12)C(=O)[O-]; InChIKey QQMWUGXCTSAHLX-HNNXBMFYSA-N

Synonyms: (2S)-2-(methylaminio)-3-[4-(3-methylbut-2-en-1-yl)-1H-indol-3-yl]propanoate; (2S)-2-(methylazaniumyl)-3-[4-(3-methylbut-2-en-1-yl)-1H-indol-3-yl]propanoate; 4-(3-Methylbut-2-enyl)-L-abrine; 4-(3-methylbut-2-enyl)-L-abrine; 4-Dimethylallyl-L-abrine; 4-dimethylallyl-L-abrine; 4-dimethylallyl-L-abrine zwitterion; 4-prenyl-L-abrine

KEGG C20410; MetaCyc CPD-12352; ChEBI 67248

Formed in:
- S-Adenosyl-L-methionine + 4-(3-Methylbut-2-enyl)-L-tryptophan <=> S-Adenosyl-homocysteine + H+ + 4-DMA L-abrine (rxn21759, EC 2.1.1.261)
Consumed in:
- 4-DMA L-abrine <=> chanoclavin (rxn21772)
- H2O + 2 H+ + 2 Acceptor + 4-DMA L-abrine <=> CO2 + chanoclavin + 2 Donor-H2 (rxn47523)